One subsystem of iEC1349_Crooks, a genome-scale metabolic model of Escherichia coli ATCC 8739: 10 reactions and 12 genes.
The model file names no subsystems; reactions are grouped by the subsystem or pathway that their identifiers have in BiGG, VMH, KEGG or MetaCyc, so a group may be only a fragment of its pathway.

reaction | equation | compartment | EC | gene rule | PMID
Phenylacetyl CoA oxygenase/reductase | Hydrogen + O2 + Phenylacetyl-CoA → 2 3 Dihydroxy 2 3 dihydrophenylacetyl CoA | cytosol | - | (ECOLC_RS12140 and ECOLC_RS12135 and ECOLC_RS12130 and ECOLC_RS12125 and ECOLC_RS12120) or (ECOLC_RS12140 and ECOLC_RS12135 and ECOLC_RS12130 and ECOLC_RS12125) | -
3 Nitrotyramine oxygen oxidoreductase deaminating  flavin containing   periplasm | 3 Nitrotyramine + H2O + O2 → 4 Hydroxy 3 Nitro Phenylacetaldehyde + Hydrogen peroxide + Ammonium | periplasm | - | tynA | -
Aldehyde dehydrogenase  4 hydroxy 3 nitrophenylacetaldehyde  NAD | 4 Hydroxy 3 Nitro Phenylacetaldehyde + H2O + Nicotinamide adenine dinucleotide → 4 Hydroxy 3 Nitro Phenylacetic acid + 2 H+ + Nicotinamide adenine dinucleotide - reduced | cytosol | - | ECOLC_RS12155 | -
Phenylacetyl CoA thioesterase | 2 Hydroxyphenylacetyl CoA + H2O → 2-Hydroxyphenylacetate + Coenzyme A | cytosol | - | ECOLC_RS12100 | -
Phenylacetyl CoA thioesterase | 3 Hydroxyphenylacetyl CoA + H2O → 3 Hydroxyphenylacetic acid + Coenzyme A | cytosol | 3.1.2.23, 3.1.2.20 | ECOLC_RS12100 | -
Phenylacetyl CoA thioesterase | 3 4 Dihydroxyphenylacetyl CoA + H2O → 3,4-Dihydroxyphenylacetaldehyde + Coenzyme A | cytosol | - | ECOLC_RS12100 | -
Aldehyde dehydrogenase  3 4 dihydroxyphenylacetaldehyde  NAD | 3,4-Dihydroxyphenylacetaldehyde + H2O + Nicotinamide adenine dinucleotide → 3-4-Dihydroxyphenylacetate + 2 H+ + Nicotinamide adenine dinucleotide - reduced | cytosol | 1.2.1.5, 1.2.1.29, 1.2.1.3 | ECOLC_RS12155 | -
Phenylacetyl CoA thioesterase | 3 5 Dihydroxyphenylacetyl CoA + H2O → 3 5 Dihydroxyphenylacetic acid + Coenzyme A | cytosol | - | ECOLC_RS12100 | -
Phenylacetyl CoA thioesterase | H2O + Phenylacetyl-CoA → Coenzyme A + Phenylacetic acid | cytosol | 3.1.2.23, 3.1.2.-, 3.1.2.20 | ECOLC_RS12100 | -
Phenylacetic acid transport via outer membrane porin | Phenylacetic acid [extracellular space] ⇌ Phenylacetic acid [periplasm] | several | - | ECOLC_RS17950 or ECOLC_RS14330 or ECOLC_RS12200 or ECOLC_RS07685 | -

Genes: ECOLC_RS12140, ECOLC_RS12135, ECOLC_RS12130, ECOLC_RS12125, ECOLC_RS12120, tynA, ECOLC_RS12155, ECOLC_RS12100, ECOLC_RS17950, ECOLC_RS14330, ECOLC_RS12200, ECOLC_RS07685

Subsystem: Aromatic Acid Breakdown